RBBP4 (retinoblastoma binding protein 4)
Signalling relations curated in SPIKE. Organism: Homo sapiens.

- Member of: PRC2-Ezh1 (complex); PRC2 (complex); NURF (complex); SIN3A complex (complex); Mi-2/NuRD (complex); CAF-1 (complex)
- Upstream: E2F1 activates (+) RBBP4 by transcription regulation. CDTYPE:UNKNOWN_TRANSITION
CELLDESIGNER_TYPE: TRANSCRIPTIONGenerated from Curie catalysis cre979 and reaction () [Calzone 2008, PMID 18319725]
- Upstream: E2F4 activates (+) RBBP4 by transcription regulation. CDTYPE:UNKNOWN_TRANSITION
CELLDESIGNER_TYPE: TRANSCRIPTIONGenerated from Curie catalysis cre1157 and reaction (re1157) [Calzone 2008, PMID 18319725]
- Upstream: E2F6 inhibits (-) RBBP4 by transcription regulation. Generated from Curie catalysis cre1013 and reaction () [Calzone 2008, PMID 18319725]
- Interacts with: HCFC1 (Y2H) [PMID 17145710]; RBBP7 (IP) [PMID 17255935]; RPN1 (IP) [PMID 16169070, 16713569]; RB1 (IP) [PMID 16189514]; SPEN (IP) [PMID 16713569]; ATG5 (Y2H) [PMID 17145710, 17353931]; ASF1B (Y2H) [PMID 17145710, 17353931]; BRCA1 (IP) [PMID 16713569]; CREBBP (IP) [PMID 16713569]; DBP [PMID 15140983]; HDAC3 (IP) [PMID 16189514]; XRCC6 (IP) [PMID 16169070]; DHX30 (IP) [PMID 17255935]; HDAC2 (IP) [PMID 16713569]; ING1 (IP) [PMID 16713569]; MTA1 (IP) [PMID 16189514]; HLA-B (Y2H) [PMID 17145710, 17353931]; HDAC1 (IP) [PMID 9150135, 16713569]; FTSJ1 (Y2H) [PMID 17145710, 17353931]; TNFRSF10D (Y2H) [PMID 17145710, 17353931]; SAP30 (IP) [PMID 16713569]; SUV39H1 (IP) [PMID 16189514]; NR2E3 (IP) [PMID 17255935]; EIF1B (Y2H) [PMID 17145710]; SP1 (IP) [PMID 16713569]
- Interacts with: BPTF [PMID 14609955]